actinomycin D biosynthetic gene cluster from Streptomyces anulatus (MIBiG BGC0000296)

Organism: Streptomyces anulatus (NCBI taxon 1892)
Biosynthetic class: NRPS, Type I
Locus: HM038106.1
Annotation: completeness unknown, quality questionable.

Compounds
actinomycin D: C62H86N12O16, 1254.6285 Da; SMILES [H][C@@]12CCCN1C(=O)[C@]([H])(NC(=O)[C@@]([H])(NC(=O)C1=CC=C(C)C3=C1N=C1C(O3)=C(C)C(=O)C(N)=C1C(=O)N[C@]1([H])C(=O)N[C@]([H])(C(C)C)C(=O)N3CCC[C@@]3([H])C(=O)N(C)CC(=O)N(C)[C@@]([H])(C(C)C)C(=O)O[C@]1([H])C)[C@@]([H])(C)OC(=O)[C@]([H])(C(C)C)N(C)C(=O)CN(C)C2=O)C(C)C; bioactivity: antibacterial, antifungal, cytotoxic; database ids npatlas:NPA07563

Genes, in cluster order
acmrC (ADG27345.1; 756 aa, - strand): UrvA-like protein. predicted role: transport
acmrB (ADG27346.1; 255 aa, - strand): ABC 2-type transporter. predicted role: transport
acmrA (ADG27347.1; 327 aa, - strand): ABC transporter ATPase subunit. predicted role: transport
acmQ (ADG27348.1; 294 aa, - strand): siderophore-interacting protein. predicted role: other
acmP (ADG27349.1; 280 aa, + strand): TetR family transcriptional regulator. predicted role: regulatory
acmO (ADG27350.1; 215 aa, + strand): LbmU-like protein. predicted role: biosynthetic; domains LmbU
acmL (ADG27351.1; 346 aa, - strand): methyltransferase. predicted role: biosynthetic, additional
acmK (ADG27352.1; 299 aa, - strand): kynureninase. predicted role: biosynthetic, additional; domain order Aminotran_5
acmT (ADG27353.1; 211 aa, - strand): hypothetical protein
acmS (ADG27354.1; 186 aa, - strand): unknown
acmR (ADG27355.1; 66 aa, - strand): MbtH-like protein. predicted role: biosynthetic, additional
acmD (ADG27356.1; 78 aa, - strand): 4-MHA carrier protein. predicted role: biosynthetic, additional; domains PP-binding
acmA (ADG27357.1; 472 aa, - strand): peptide synthetase. predicted role: biosynthetic, additional; domain order AMP-binding
acmB (ADG27358.1; 2611 aa, + strand): peptide synthetase. predicted role: biosynthetic; domain order Condensation_Starter - AMP-binding - PCP - Condensation_LCL - AMP-binding - PCP - Epimerization - TIGR01720 - NRPS-COM_Cterm
acmC (ADG27359.1; 4247 aa, + strand): peptide synthetase. predicted role: biosynthetic; domain order NRPS-COM_Nterm - Cglyc - AMP-binding - PCP - Condensation_LCL - AMP-binding - nMT - PCP - Condensation_LCL - AMP-binding - nMT - PCP - Thioesterase
acmE (ADG27360.1; 235 aa, + strand): hypothetical protein
acmF (ADG27361.1; 304 aa, + strand): aryl formamidase. predicted role: biosynthetic, additional
acmG (ADG27362.1; 280 aa, + strand): tryptophan 2,3-dioxygenase
acmH (ADG27363.1; 420 aa, + strand): kynureninase. predicted role: biosynthetic, additional; domain order Aminotran_5
acmI (ADG27364.1; 346 aa, + strand): methyltransferase. predicted role: biosynthetic, additional
acmJ (ADG27365.1; 211 aa, - strand): LbmU-like protein. predicted role: biosynthetic; domains LmbU
acmU (ADG27366.1; 296 aa, - strand): TetR family transcriptional regulator. predicted role: regulatory
acmV (ADG27367.1; 298 aa, + strand): siderophore-interacting protein. predicted role: other
acmW (ADG27368.1; 327 aa, + strand): ABC transporter ATPase subunit. predicted role: transport
acmX (ADG27369.1; 255 aa, + strand): ABC 2-type transporter. predicted role: transport
orf120 (ADG27370.1; 120 aa, - strand): transposase. predicted role: other
orf157 (ADG27371.1; 157 aa, - strand): transposase. predicted role: other
orf238 (ADG27372.1; 238 aa, + strand): transposase. predicted role: other

Assembly line
Modules named Unk have no recorded position, so they may be out of order or listed twice.
Module Unk01 on acmB (NRPS type1): adenylation selecting threonine
Module Unk02 on acmB (NRPS type1): adenylation selecting valine
Module Unk03 on acmC (NRPS type1): adenylation selecting proline
Module Unk04 on acmC (NRPS type1): adenylation selecting glycine
Module Unk05 on acmC (NRPS type1): adenylation selecting valine

References: PMID 10212227, PMID 10780924, PMID 20304989